Organism: Sus scrofa
Source: iPTMnet
Note: the organism is that of the substrates

Substrates (phosphorylation sites) (4):
- ATP4A (ATPase H+/K+ transporting subunit alpha): S27 (UniProt); PMID 8886014
- FBP1 (fructose-bisphosphatase 1): S208 (UniProt); PMID 6296821
- GRK7 (G protein-coupled receptor kinase 7): S36 (UniProt); PMID 18803695
- PRKAR2A (protein kinase cAMP-dependent type II regulatory subunit alpha): S41 (UniProt); PMID 225318

Enzyme: PKA
